Dissociative Amnesia
Organism: Homo sapiens
Source: DisGeNet, disease

Members (17):
- APP, AVP, CSF2, GNAI1, GNAI3, GRP, HRH3, IL1A, IL2, IL6, NGF, PDYN, POMC, PREP, SIGMAR1, TAC1, TRH